Organism: Treponema denticola (strain ATCC 35405 / DSM 14222 / CIP 103919 / JCM 8153 / KCTC 15104)

Sub-pathway: D-fructose 6-phosphate from N-acetylneuraminate
Step 5 of 5: Glucosamine-6-phosphate deaminase, gene nagB (TDE_0337), UniProt Q73QV6, EC 3.5.99.6
  alpha-D-glucosamine 6-phosphate + H2O = beta-D-fructose 6-phosphate + NH4(+) [RHEA:12172]
  Regulation: Allosterically activated by N-acetylglucosamine 6-phosphate (GlcNAc6P).
  Evidence for the pathway: by sequence model

Pathway: N-acetylneuraminate degradation (amino-sugar metabolism) in Treponema denticola (strain ATCC 35405 / DSM 14222 / CIP 103919 / JCM 8153 / KCTC 15104).
